Relations of Homo sapiens CHD7 in PhosphoSitePlus, through Pathway Commons

CHD7 has its phosphorylation controlled by CHEK1 [PMID 21851590].